taxoid C-13 O-(3-amino-3-phenylpropanoyl)transferase
KEGG ortholog K27849
Symbol: BAPT
EC: 2.3.1.320

## Reactions catalysed
Baccatin III + beta-Phenylalanoyl-CoA <=> 3'-N-Debenzoyl-2'-deoxytaxol + CoA (R08172)

## Pathways
Diterpenoid biosynthesis (map00904)
Metabolic pathways (map01100)
Biosynthesis of secondary metabolites (map01110)

## Functional classification
Enzymes > 2. Transferases > 2.3  Acyltransferases > 2.3.1  Transferring groups other than aminoacyl groups > 2.3.1.320  taxoid C-13 O-(3-amino-3-phenylpropanoyl)transferase

## References
Walker K et al. Molecular cloning and heterologous expression of the C-13 phenylpropanoid side chain-CoA acyltransferase that functions in Taxol biosynthesis. Proc Natl Acad Sci U S A 99:12715-20 (2002) doi:10.1073/pnas.192463699
